WASHC1 (Homo sapiens): relations recorded in Comparative Toxicogenomics Database

WASHC1 is affected by (+)-catechin [PMID 24763279]; 2,3,7,8-tetrachlorodibenzodioxine [PMID 22574217]; N(alpha)-methyl-L-tryptophan [PMID 31054353]; aristolochic acid A [PMID 33212167]; bisphenol A [PMID 25047013]; doxorubicin [PMID 29803840]; sunitinib [PMID 31533062].